Pathway figure: Network analysis of deposited entities in CKTTD
Paper: Checkpoint therapeutic target database (CKTTD): the first comprehensive database for checkpoint targets and their modulators in cancer immunotherapy. Yixiao Zhang, et al. J Immunother Cancer. 2020;8(2):e001247. PMC7592241, F2

Caption: Network analysis of deposited entities in CKTTD. (A) Gene Ontology Enrichment Analysis (GOEA) for all the deposited entities via KEGG database, ShinyGO and DAVID toolkit. (B) Pathway analysis for all the therapeutic entities of checkpoint targets via Reactome. CKTTD, checkpoint therapeutic target database.
